iCHOv1_DG44: Propanoate metabolism
Organism: Cricetulus griseus
6 reactions and 12 genes.
The model file names no subsystems; reactions are grouped by the subsystem or pathway that their identifiers have in BiGG, VMH, KEGG or MetaCyc, so a group may be only a fragment of its pathway.

1. 2 HydroxybutyrateNAD oxidoreductase (2HBO), EC 1.1.1.27
   2 Hydroxybutyrate + Nicotinamide adenine dinucleotide <-> 2-Oxobutanoate + H+ + Nicotinamide adenine dinucleotide - reduced  (cytosol)
   Genes: Ldha or Ldhb or Uevld or Ldhd or LOC100770821 or LOC100751672

2. Acetyl-CoA synthase (propionate) (ACS2), EC 6.2.1.17
   ATP + Coenzyme A + Propionate (n-C3:0) -> AMP + Propanoyl-CoA + Diphosphate  (cytosol)
   Genes: Acss2 or Aacs

3. Propanoyl-CoA:(acceptor) 2,3-oxidoreductase (PPCOAOm), EC 1.3.8.7
   Flavin adenine dinucleotide oxidized + Propanoyl-CoA -> Flavin adenine dinucleotide reduced + Propenoyl-CoA  (mitochondria)
   Genes: Acad8 or Acad9 or Acads or Acadsb

4. Acetoacetyl-CoA:acetate CoA-transferase (AACOAT), EC 6.2.1.16
   Acetoacetate + ATP + Coenzyme A -> Acetoacetyl-CoA + AMP + Diphosphate  (cytosol)
   Genes: Aacs

5. Acetoacetate decarboxylation (irreversible), mitochondrial (ADCim), EC 4.1.1.4
   Acetoacetate + H+ -> Acetone + CO2  (mitochondria)

6. 3-hydroxypropanoate:NAD+ oxidoreductase beta-Alanine metabolism / Propanoate metabolism EC:1.1.1.59 (r0365)
   3-Hydroxypropanoate + Nicotinamide adenine dinucleotide -> H+ + Malonate semialdehyde + Nicotinamide adenine dinucleotide - reduced  (mitochondria)

Genes: Ldha, Ldhb, Uevld, Ldhd, LOC100770821, LOC100751672, Acss2, Aacs, Acad8, Acad9, Acads, Acadsb